Cycloleucine
Homo sapiens, Comparative Toxicogenomics Database, MeSH D003515

Effects on cell and tissue processes:
- Cycloleucine results in increased apoptotic DNA fragmentation, in Jurkat Cells (PMID 17869084)
- Cycloleucine results in increased apoptotic process, in Jurkat Cells (PMID 17869084)
- [Cycloleucine results in increased apoptotic process] which results in decreased abundance of S-Adenosylmethionine, in Jurkat Cells (PMID 17869084)
